Organism: Homo sapiens
Source: HGNC, functional category of intercellular communication
Parent category: cell adhesion

Members (2):
CDH13, CDH26

Category: major cadherin